A KEGG ortholog group

Reactions catalysed
4 Malonyl-CoA <=> 3,5-Dihydroxyphenylacetyl-CoA + 3 CoA + 4 CO2 + H2O (R06625)

Pathways
Biosynthesis of vancomycin group antibiotics (map01055)
Biosynthesis of secondary metabolites (map01110)

Functional classification
KEGG Orthology (KO) > Brite Hierarchies > Protein families: metabolism > Polyketide biosynthesis proteins
Enzymes > 2. Transferases > 2.3  Acyltransferases > 2.3.1  Transferring groups other than aminoacyl groups > 2.3.1.246  this ortholog
Polyketide biosynthesis proteins > Polyketide synthase (PKS) > Type III PKS > Bacterial type

This ortholog is 3,5-dihydroxyphenylacetyl-CoA synthase.
KEGG ortholog K16424
Symbol: dpgA
EC: 2.3.1.246

Cross-references
COG: COG3424

References
Xu L et al. Complete genome sequence and comparative genomic analyses of the vancomycin-producing Amycolatopsis orientalis. BMC Genomics 15:363 (2014) PMID:24884615
Pfeifer V et al. A polyketide synthase in glycopeptide biosynthesis: the biosynthesis of the non-proteinogenic amino acid (S)-3,5-dihydroxyphenylglycine. J Biol Chem 276:38370-7 (2001) PMID:11495926
